MNXR137076: (S)-2-Methylmalate transport via proton symport

Reaction: 2 PMF (MNXM01) [side 1] + (3S)-citramalate (MNXM1364398) [side 1] = 2 PMF (MNXM01) [side 2] + (3S)-citramalate (MNXM1364398) [side 2]
Mass and charge balanced. Transport between compartments.
Compounds:
- PMF (MNXM01; mnx:PMF), H, charge 1, SMILES [H+]
- (3S)-citramalate (MNXM1364398; chebi:30936), C5H6O5, charge -2, SMILES C[C@](O)(CC(=O)[O-])C(=O)[O-]

The same reaction in each source database:
- ModelSEED rxn12557 ((S)-2-Methylmalate transport via proton symport): 2 H+ [outside] + S-Citramalate [outside] = 2 H+ [inside] + S-Citramalate [inside]
